TRS65 (SGD:S000003398)
Organism: Saccharomyces cerevisiae S288C
Type: Gene Ontology causal activity model

Annotated activities:
- TRS65 acts in intra-Golgi vesicle-mediated transport [PMID 17475775]
- TRS65 acts in protein-containing complex assembly (output TRAPPII protein complex) [PMID 17475775]
Other statements:
- TRS65 (contributes to guanyl-nucleotide exchange factor activity) [PMID 17475775]
- TRS65 (located in trans-Golgi network) [PMID 17475775]
- TRS65 (part of TRAPPII protein complex) [PMID 11239471]